Reaction: NADP(+) + a (3S)-11-cis-3-hydroxyretinol-[retinoid-binding protein] = NADPH + a (3S)-11-cis-3-hydroxyretinal-[retinoid-binding protein]
Not balanced or not checked.
Compounds:
- NADP(+) (MNXM5; chebi:58349), C21H25N7O17P3, charge -3, SMILES NC(=O)C1=CC=C[N+]([C@@H]2O[C@H](COP(=O)([O-])OP(=O)([O-])OC[C@H]3O[C@@H](N4C=NC5=C4N=CN=C5N)[C@H](OP(=O)([O-])[O-])[C@@H]3O)[C@@H](O)[C@H]2O)=C1
- a (3S)-11-cis-3-hydroxyretinol-[retinoid-binding protein] (MNXM97419; metacycM:3S-11-cis-3-hydroxyretinol-RBPs), C20H30O2*, charge 0, SMILES [*]~OC/C=C(C)/C=C\C=C(C)\C=C\C1=C(C)C[C@H](O)CC1(C)C
- NADPH (MNXM738702; chebi:57783), C21H26N7O17P3, charge -4, SMILES NC(=O)C1=CN([C@@H]2O[C@H](COP(=O)([O-])OP(=O)([O-])OC[C@H]3O[C@@H](N4C=NC5=C4N=CN=C5N)[C@H](OP(=O)([O-])[O-])[C@@H]3O)[C@@H](O)[C@H]2O)C=CC1
- a (3S)-11-cis-3-hydroxyretinal-[retinoid-binding protein] (MNXM97673; metacycM:3S-11-cis-3-hydroxyretinal-RBPs), C20H28O2*, charge 0, SMILES [*]~O=C/C=C(C)/C=C\C=C(C)\C=C\C1=C(C)C[C@H](O)CC1(C)C

The same reaction in each source database:
- MetaCyc: a (3S)-11-cis-3-hydroxyretinol-[retinoid-binding protein] + NADP+ => a (3S)-11-cis-3-hydroxyretinal-[retinoid-binding protein] + NADPH + H+
- ModelSEED: NADP + 3S-11-cis-3-hydroxyretinol-RBPs = NADPH + H+ + 3S-11-cis-3-hydroxyretinal-RBPs

Names: (3S)-11-cis-3-hydroxyretinol dehydrogenase; RXN-13361.c
EC numbers: 1.1.1; 1.1.1.-
Source identifiers: MetaCyc RXN-13361, ModelSEED rxn23619
MetaNetX MNXR118045
